MYL10 (myosin, light chain 10, regulatory)
Signalling relations curated in SPIKE. Organism: Homo sapiens.

Member of: RLC (nonmuscle) (family)